# L-allo-isoleucine---holo-[CmaA peptidyl-carrier protein] ligase
EC 6.2.1.46
Class: Ligases > Forming carbon-sulfur bonds > Acid-thiol ligases
Systematic name: L-allo-isoleucine:holo-[CmaA peptidyl-carrier protein] ligase (AMP-forming)
Also called: CmaA

## Reaction
ATP + L-allo-isoleucine + holo-[CmaA peptidyl-carrier protein] = AMP + diphosphate + L-allo-isoleucyl-[CmaA peptidyl-carrier protein]

## Reactions in KEGG
ATP + L-allo-Isoleucine + Peptidyl-carrier protein <=> AMP + Diphosphate + L-allo-Isoleucyl-[peptidyl-carrier protein] (R11084)

## Substrates
ATP; L-allo-isoleucine; holo-[CmaA peptidyl-carrier protein]

## Products
AMP; diphosphate; L-allo-isoleucyl-[CmaA peptidyl-carrier protein]

## Comment
This two-domain protein from the bacterium Pseudomonas syringae contains an adenylation domain (A domain) and a thiolation domain (T domain). It catalyses the adenylation of L-allo-isoleucine and its attachment to the T domain. The enzyme is involved in the biosynthesis of the toxin coronatine, which mimics the plant hormone jasmonic acid isoleucine. Coronatine promotes opening of the plant stomata allowing bacterial invasion, which is followed by bacterial growth in the apoplast, systemic susceptibility, and disease.

## Orthologs
coronamic acid synthetase CmaA, adenylation and thiolation didomain protein (cmaA, K15646)

## History
EC 6.2.1.46 created 2015

## References
Couch R et al. Characterization of CmaA, an adenylation-thiolation didomain enzyme involved in the biosynthesis of coronatine. J Bacteriol 186:35-42 (2004) PMID:14679222
